Transcription factor: Mef2d (myocyte enhancer factor 2D)
Species: Mus musculus
Database: TRRUST v2
Content: regulatory links found by sentence-based text mining and checked by hand

Targets, direction not stated (2):
- Myh1 (myosin, heavy polypeptide 1, skeletal muscle, adult): PMID 17210568
- Atm (ataxia telangiectasia mutated): PMID 24672010
